Tetrahydrofolylpolyglutamate biosynthesis in Saccharomyces cerevisiae (strain Lalvin EC1118 / Prise de mousse) (Baker's yeast)

Class: Cofactor biosynthesis

Member: Folylpolyglutamate synthase, gene MET7, UniProt C8ZGZ3, EC 6.3.2.17
  (6S)-5,6,7,8-tetrahydrofolyl-(gamma-L-Glu)(n) + L-glutamate + ATP = (6S)-5,6,7,8-tetrahydrofolyl-(gamma-L-Glu)(n+1) + ADP + phosphate + H(+) [RHEA:10580]
  Cofactors: a monovalent cation
  Location: Mitochondrion inner membrane. Mitochondrion matrix. Cytoplasm
  Evidence for the pathway: by similarity
